Reaction: O2 + Ferredoxin + 20alpha,22beta-Dihydroxycholesterol <-> Ferredoxin + 4-Methylpentanal + Pregnenolone (SABIO-RK)